Initiation of translation

Organism: Plasmodium falciparum 3D7
Source: Malaria Parasite Metabolic Pathways (MPMP)

Proteins in the map:
- D123: PF3D7_0322400 (regulator of initiation factor 2 (eIF2))
- eiF1: PF3D7_0529500 (cell cycle regulator protein, putative); PF3D7_1469000 (translation initiation factor IF-1)
- eiF1A: PF3D7_1143400 (translation initiation factor eIF-1A, putative)
- eiF2 GTP: PF3D7_0607000 (translation initiation factor IF-2, putative); PF3D7_0728000 (eukaryotic translation initiation factor 2 subunit alpha, putative); PF3D7_1019000 (eukaryotic translation initiation factor subunit eIF2A, putative); PF3D7_1312400 (translation initiation factor IF-2, putative); PF3D7_1438000 (eukaryotic translation initiation factor eIF2A, putative)
- eIF2 GTP: PF3D7_0827100 (translation initiation factor IF-2, putative)
- eiF2 GTP (EC 2.7.11.1): PF3D7_1444500 (eukaryotic initiation factor 2alpha kinase 1)
- eiF2B: PF3D7_0516600 (translation initiation factor IF-2 sporozoite surface antigen MB2); PF3D7_0828500 (translation initiation factor eIF-2B subunit alpha, putative); PF3D7_1010600 (eukaryotic translation initiation factor 2 subunit beta, putative); PF3D7_1013900 (translation initiation factor eIF-2B subunit delta, putative); PF3D7_1250600 (translation initiation factor eIF-2B subunit beta, putative); PF3D7_1326400 (translation initiation factor eIF-2B subunit gamma, putative); PF3D7_1410600 (eukaryotic translation initiation factor 2 subunit gamma, putative)
- eiF3: PF3D7_0517700 (eukaryotic translation initiation factor 3 subunit B, putative); PF3D7_0528200 (eukaryotic translation initiation factor 3 subunit E, putative); PF3D7_0716800 (eukaryotic translation initiation factor 3 subunit I, putative); PF3D7_0815600 (eukaryotic translation initiation factor 3 subunit G, putative); PF3D7_0918300 (eukaryotic translation initiation factor 3 subunit F, putative); PF3D7_1007900 (eukaryotic translation initiation factor 3 subunit d, putative); PF3D7_1206200 (eukaryotic translation initiation factor 3 subunit C, putative); PF3D7_1212700 (eukaryotic translation initiation factor 3 subunit A, putative); PF3D7_1419700 (eukaryotic translation initiation factor 3 subunit h, putative)
- eiF3 interacting protein: PF3D7_0612100 (eukaryotic translation initiation factor 3 subunit L, putative)
- eiF3, eukaryotic translation initiation factor 3 subunit m, putative: PF3D7_0418200 (eukaryotic translation initiation factor 3 subunit m, putative)
- eiF4A (EC 3.6.4.12): PF3D7_1468700 (eukaryotic initiation factor 4A helicase 45)
- eiF4E: PF3D7_0111800 (eukaryotic translation initiation factor 4E, putative); PF3D7_0315100 (eukaryotic translation initiation factor 4E); PF3D7_0422700 (eukaryotic initiation factor 4A-III, putative)
- eIF4G: PF3D7_1312900 (eukaryotic translation initation factor 4 gamma)
- eiF5: PF3D7_1206700 (eukaryotic translation initiation factor 5, putative)
- OLA1: PF3D7_0722400 (OBG-like ATPase 1, putative)
- PABP: PF3D7_0923900 (polyadenylate-binding protein 2, putative); PF3D7_1107300 (polyadenylate-binding protein-interacting protein 1, putative); PF3D7_1224300 (polyadenylate-binding protein 1, putative); PF3D7_1360900 (RNA-binding protein, putative)
- SAC3/GNAP family-related protein, putative: PF3D7_0310600
- tRNAiMet: PF3D7_1339100 (tRNA Methionine)

Category: Genetic Information Processing > Translation
